Equation: 4-hydroxy-1-pyrroline-2-carboxylate + H2O + H(+) = 2,5-dioxopentanoate + NH4(+)
Left side:
- 4-hydroxy-1-pyrroline-2-carboxylate: CHEBI:57745; formula C5H6NO3, charge -1; SMILES O=C([O-])C1=NCC(O)C1
- H2O [water]: CHEBI:15377; formula H2O, charge 0; SMILES O
- H(+) [hydron]: CHEBI:15378; formula H, charge 1; SMILES [H+]
Right side:
- 2,5-dioxopentanoate: CHEBI:58136; formula C5H5O4, charge -1; SMILES O=CCCC(=O)C(=O)[O-]
- NH4(+) [ammonium]: CHEBI:28938; formula H4N, charge 1; SMILES [NH4+]
Reaction SMILES (left to right): O=C([O-])C1=NCC(O)C1.[H]O[H].[H+]>>[H]C(=O)CCC(=O)C(=O)[O-].[H][N+]([H])([H])[H]
Status: approved, chemically balanced.

Literature: PMID:5845839, PMID:5845838

Enzyme classification: EC 3.5.4.22, 1-pyrroline-4-hydroxy-2-carboxylate deaminase
Gene Ontology function: GO:0047425 1-pyrroline-4-hydroxy-2-carboxylate deaminase activity
Cross-references: MetaCyc 3.5.4.22-RXN; KEGG R02280
Rhea entry RHEA:10560.
